Reaction: 7-hydroxy-chlorophyllide a + NADP(+) + H2O = chlorophyllide a + O2 + NADPH
Not balanced or not checked.
Compounds:
- 7-hydroxy-chlorophyllide a (MNXM1107780; seedM:cpd29941)
- NADP(+) (MNXM5; chebi:58349), C21H25N7O17P3, charge -3, SMILES NC(=O)C1=CC=C[N+]([C@@H]2O[C@H](COP(=O)([O-])OP(=O)([O-])OC[C@H]3O[C@@H](N4C=NC5=C4N=CN=C5N)[C@H](OP(=O)([O-])[O-])[C@@H]3O)[C@@H](O)[C@H]2O)=C1
- H2O (WATER; mnx:WATER), H2O, charge 0, SMILES [H]O[H]
- chlorophyllide a (MNXM1108183; chebi:16900), C35H34MgN4O5, charge 0, SMILES C=CC1=C2C=C3C(C)=C(CC)C4=[N+]3[Mg-2]35N2C(=C1C)C=C1[C@@H](C)[C@H](CCC(=O)O)C(=[N+]13)C1=C2C(=C(C)C(=C4)N25)C(=O)[C@@H]1C(=O)OC
- O2 (MNXM735438; chebi:15379), O2, charge 0, SMILES O=O
- NADPH (MNXM738702; chebi:57783), C21H26N7O17P3, charge -4, SMILES NC(=O)C1=CN([C@@H]2O[C@H](COP(=O)([O-])OP(=O)([O-])OC[C@H]3O[C@@H](N4C=NC5=C4N=CN=C5N)[C@H](OP(=O)([O-])[O-])[C@@H]3O)[C@@H](O)[C@H]2O)C=CC1

The same reaction in each source database:
- ModelSEED: NADPH + O2 + H+ + Chlorophyllide = H2O + NADP + 7-hydroxy-chlorophyllide a

Names: RXN-7676; rxn1271_p

Source identifiers: ModelSEED rxn33399
MetaNetX MNXR191316
